Curated chemical-gene interactions, Comparative Toxicogenomics Database (part 1 of 2)
Organism: Rattus norvegicus

The compound results in increased expression of protein:
- Acin1, Apex1, Calr, Cherp, Cse1l, Dars1, Dld, Fkbp5, Hnrnpm, Hsp90aa1, Hspa4, Kpnb1, Lrpprc, Mars1, Nars1, Pdia3, Pfas, Prpf19, Tpi1, Trap1, U2af2 (PMID 23736079)
- Hmox1, Nfe2l2, Nqo1, Rela (PMID 23876469)
- Hgf, Odc1, Pcna (PMID 9763232)
- Aldoa, Orm1 (PMID 11841787)

The compound results in increased expression of mRNA:
- Aldoa, Hmox1, Jun, Orm1, Stat3 (PMID 11841787)
- Gclc, Gclm, Gss (PMID 10978506)
- Lcn2, Nos2, Serpine1 (PMID 23939143)
- Hspa8, Mt1a (PMID 7626009)
- G6pd (PMID 12717738)
- Nqo1 (PMID 22146149)
- Pck1 (PMID 16960379)
- Rorc (PMID 26177832)
- Txnrd1 (PMID 19010381)

The compound results in decreased activity of protein:
- Alad, Cat (PMID 21620807)
- Prkca, Prkcb (PMID 11118818)
- Gclc (PMID 12433058)
- Gss (PMID 10904027)

The compound results in decreased expression of mRNA:
- Dgat2, Srebf1, Thrsp (PMID 20482862)
- Gata3 (PMID 26177832)
- Glrx (PMID 36528894)

The compound results in increased activity of protein:
- Hif1a, Stat3 (PMID 11841787)
- Dio3 (PMID 18420745)
- Nqo1 (PMID 16906435)

The compound results in increased secretion of protein:
- Il1b, Il6, Tnf (PMID 11970852)

The compound results in decreased expression of protein:
- Drd1 (PMID 23876469)

The compound results in increased oxidation of protein:
- Ptpn1 (PMID 20482862)

The compound results in increased phosphorylation of protein:
- Stat3 (PMID 19289167)

Interactions in context:
- the compound promotes the reaction [Ethanol results in increased expression of ADH1 mRNA] (PMID 20705415)
- the compound inhibits the reaction [1,2,4-trichlorobenzene results in increased activity of ALAS1 protein] (PMID 11996131)
- [Aflatoxin B1 co-treated with the compound] results in increased expression of ALB mRNA (PMID 23288050)
- [Aflatoxin B1 co-treated with the compound] results in increased expression of AMBP mRNA (PMID 23288050)
- [Aflatoxin B1 co-treated with the compound] results in increased expression of APOH mRNA (PMID 23288050)
- (22R, 25R)-20alpha-spirost-5-en-3beta-yl hexanoate inhibits the reaction [[ferrous sulfate co-treated with APP protein alternative form co-treated with the compound] results in decreased expression of SYP protein] (PMID 19850110)
- (22R, 25R)-20alpha-spirost-5-en-3beta-yl hexanoate inhibits the reaction [[ferrous sulfate co-treated with APP protein alternative form co-treated with the compound] results in increased expression of GFAP protein] (PMID 19850110)
- (22R, 25R)-20alpha-spirost-5-en-3beta-yl hexanoate inhibits the reaction [[ferrous sulfate co-treated with APP protein alternative form co-treated with the compound] results in increased phosphorylation of MAPT protein] (PMID 19850110)
- [ferrous sulfate co-treated with APP protein alternative form co-treated with the compound] results in decreased expression of SYP protein (PMID 19850110)
- [ferrous sulfate co-treated with APP protein alternative form co-treated with the compound] results in increased expression of GFAP protein (PMID 19850110)
- [ferrous sulfate co-treated with APP protein alternative form co-treated with the compound] results in increased phosphorylation of MAPT protein (PMID 19850110)
- the compound promotes the reaction [cyanoginosin LR results in decreased expression of BCL2 protein] (PMID 25410294)
- [the compound co-treated with Arsenic Trioxide] results in increased activity of CASP3 protein (PMID 27592447)
- the compound inhibits the reaction [Cacodylic Acid results in increased activity of CASP3 protein] (PMID 15276415)
- the compound promotes the reaction [Vitamin K 3 results in increased activity of CASP3 protein] (PMID 16310883)
- [monomethylarsonic acid co-treated with the compound] results in increased activity of CASP3 protein (PMID 15963344)
- [the compound results in increased susceptibility to Methimazole] which results in increased expression of CCL2 mRNA (PMID 26177832)
- gadolinium chloride inhibits the reaction [[the compound results in increased susceptibility to Methimazole] which results in increased expression of CCL2 mRNA] (PMID 26177832)
- the compound inhibits the reaction [Acetylcysteine results in decreased expression of CCND1 protein] (PMID 17602960)
- the compound inhibits the reaction [Curcumin results in decreased expression of CCND1 protein] (PMID 17602960)
- [the compound results in increased susceptibility to Methimazole] which results in increased expression of CD163 mRNA (PMID 26177832)
- gadolinium chloride inhibits the reaction [[the compound results in increased susceptibility to Methimazole] which results in increased expression of CD163 mRNA] (PMID 26177832)
- [the compound results in increased susceptibility to Methimazole] which results in increased expression of CD68 mRNA (PMID 26177832)
- gadolinium chloride inhibits the reaction [[the compound results in increased susceptibility to Methimazole] which results in increased expression of CD68 mRNA] (PMID 26177832)
- the compound inhibits the reaction [Acetylcysteine results in increased expression of CDKN1A protein] (PMID 17602960)
- the compound inhibits the reaction [Curcumin results in increased expression of CDKN1A protein] (PMID 17602960)
- the compound inhibits the reaction [Acetylcysteine results in increased expression of CDKN1B protein] (PMID 17602960)
- the compound inhibits the reaction [Curcumin results in increased expression of CDKN1B protein] (PMID 17602960)
- the compound inhibits the reaction [Acetylcysteine results in decreased expression of COL1A1 mRNA] (PMID 17602960)
- the compound inhibits the reaction [Acetylcysteine results in decreased expression of COL1A1 protein] (PMID 17602960)
- the compound inhibits the reaction [Curcumin results in decreased expression of COL1A1 mRNA] (PMID 17602960)
- the compound inhibits the reaction [Curcumin results in decreased expression of COL1A1 protein] (PMID 17602960)
- [the compound results in increased phosphorylation of STAT3 protein] promotes the reaction [CREBBP protein results in increased acetylation of STAT3 protein modified form] (PMID 19289167)
- [the compound results in increased susceptibility to Methimazole] which results in increased expression of CXCL1 mRNA (PMID 26177832)
- gadolinium chloride inhibits the reaction [[the compound results in increased susceptibility to Methimazole] which results in increased expression of CXCL1 mRNA] (PMID 26177832)
- [the compound results in increased susceptibility to Methimazole] which results in increased expression of CXCL2 mRNA (PMID 26177832)
- gadolinium chloride inhibits the reaction [[the compound results in increased susceptibility to Methimazole] which results in increased expression of CXCL2 mRNA] (PMID 26177832)
- the compound inhibits the reaction [Methylcholanthrene results in increased activity of CYP1A1 protein] (PMID 16906435)
- the compound inhibits the reaction [Tetrachlorodibenzodioxin results in increased expression of CYP1A1 mRNA] (PMID 9756946)
- the compound inhibits the reaction [Colforsin results in increased activity of DIO2 protein] (PMID 18420745)
- sulforaphane inhibits the reaction [the compound results in decreased expression of DRD1 protein] (PMID 23876469)
- the compound promotes the reaction [Cadmium Chloride results in increased expression of EGR1 mRNA] (PMID 19010381)
- the compound inhibits the reaction [Copper deficiency results in increased expression of FAS mRNA] (PMID 9227460)
- [the compound results in decreased abundance of Glutathione] promotes the reaction [manganese chloride results in increased expression of and results in increased secretion of FN1 protein] (PMID 19524604)
- the compound promotes the reaction [Asbestos, Crocidolite results in increased expression of FOS mRNA] (PMID 7743507)
- the compound promotes the reaction [Cadmium Chloride results in increased expression of FOSL1 mRNA] (PMID 19010381)
- [the compound results in increased susceptibility to Methimazole] which results in increased expression of FOXP3 mRNA (PMID 26177832)
- [Aflatoxin B1 co-treated with the compound] results in increased expression of GC mRNA (PMID 23288050)
- [the compound co-treated with Carmustine] results in decreased activity of GCLC protein (PMID 12967637)
- the compound inhibits the reaction [decamethrin results in increased expression of GCLC mRNA] (PMID 23585199)
- the compound inhibits the reaction [GCLC protein results in increased chemical synthesis of gamma-glutamylcysteine] (PMID 15115889)
- the compound inhibits the reaction [Microcystins analog results in increased expression of GCLC mRNA] (PMID 24964298)
- [the compound results in decreased activity of [GCLC protein binds to GCLM protein]] inhibits the reaction [chrysin inhibits the reaction [tert-Butylhydroperoxide results in increased chemical synthesis of Reactive Oxygen Species]] (PMID 22864849)
- [Carmustine co-treated with the compound] results in decreased activity of GCLC protein (PMID 16288907)
- [the compound co-treated with Arsenic] results in decreased expression of GLRX mRNA (PMID 36528894)
- [the compound co-treated with Arsenic] results in decreased expression of GLRX2 protein (PMID 36528894)
- [allyl sulfide co-treated with dimethyl-4,4'-dimethoxy-5,6,5',6'-dimethylene dioxybiphenyl-2,2'-dicarboxylate] inhibits the reaction [[Carbon Tetrachloride co-treated with the compound] results in increased activity of GPT protein] (PMID 15950962)
- [Arsenic co-treated with the compound] results in increased expression of GPT protein (PMID 36528894)
- [the compound results in increased susceptibility to Methimazole] which results in increased expression of GPT protein (PMID 26177832)
- [Carbon Tetrachloride co-treated with the compound] results in increased expression of and results in increased activity of GPT protein (PMID 15950962)
- gadolinium chloride inhibits the reaction [[the compound results in increased susceptibility to Methimazole] which results in increased expression of GPT protein] (PMID 26177832)
- Ursodeoxycholic Acid inhibits the reaction [[Carbon Tetrachloride co-treated with the compound] results in increased activity of GPT protein] (PMID 15950962)
- the compound promotes the reaction [Microcystins analog results in increased expression of GPX1 mRNA] (PMID 24964298)
- [the compound co-treated with Carmustine] results in decreased activity of GSR protein (PMID 12967637)
- the compound inhibits the reaction [Microcystins analog results in decreased expression of GSR mRNA] (PMID 24964298)
- the compound inhibits the reaction [schizandrin B results in increased activity of GSR protein] (PMID 17119269)
- the compound promotes the reaction [Arsenic Trioxide results in increased expression of GSR mRNA] (PMID 24634002)
- [Carmustine co-treated with the compound] results in decreased activity of GSR protein (PMID 16288907)
- [cyanoginosin LR co-treated with the compound] results in increased activity of GSR protein (PMID 25410294)
- the compound promotes the reaction [Cadmium Chloride results in increased expression of GSTA1 mRNA] (PMID 9152014)
- the compound inhibits the reaction [Microcystins analog results in increased expression of GSTP1 mRNA] (PMID 24964298)
- [the compound results in increased susceptibility to Methimazole] which results in increased secretion of HMGB1 protein (PMID 26177832)
- gadolinium chloride inhibits the reaction [[the compound results in increased susceptibility to Methimazole] which results in increased secretion of HMGB1 protein] (PMID 26177832)
- [the compound co-treated with sulforaphane] results in increased expression of HMOX1 protein (PMID 23876469)
- the compound inhibits the reaction [decamethrin results in increased expression of HMOX1 mRNA] (PMID 23585199)
- the compound promotes the reaction [Cadmium Chloride results in increased expression of HMOX1 mRNA] (PMID 9152014)
- the compound promotes the reaction [Cadmium Chloride results in increased expression of HMOX1 protein] (PMID 24401988)
- [the compound results in increased susceptibility to Methimazole] which results in increased expression of HMOX1 mRNA (PMID 26177832)
- the compound affects the reaction [ID2 protein binds to MYC promoter] (PMID 19289167)
- the compound inhibits the reaction [INS1 protein results in decreased expression of IGFBP1 mRNA] (PMID 17213664)
- [the compound results in increased susceptibility to Methimazole] which results in increased expression of IL10 mRNA (PMID 26177832)
- gadolinium chloride inhibits the reaction [[the compound results in increased susceptibility to Methimazole] which results in increased expression of IL10 mRNA] (PMID 26177832)
- Acetylcysteine inhibits the reaction [[the compound co-treated with Lipopolysaccharides] results in increased secretion of IL1B protein] (PMID 11970852)
- Acetylcysteine inhibits the reaction [the compound results in increased secretion of IL1B protein] (PMID 11970852)
- the compound promotes the reaction [Lipopolysaccharides results in increased secretion of IL1B protein] (PMID 11970852, 12433058)
- [the compound results in increased susceptibility to Methimazole] which results in increased expression of IL1B mRNA (PMID 26177832)
- Acetylcysteine inhibits the reaction [[the compound co-treated with Lipopolysaccharides] results in increased secretion of IL6 protein] (PMID 11970852)
- Acetylcysteine inhibits the reaction [the compound results in increased secretion of IL6 protein] (PMID 11970852)
- the compound promotes the reaction [Lipopolysaccharides results in increased secretion of IL6 protein] (PMID 11970852, 12433058)
- [the compound results in increased susceptibility to Methimazole] which results in increased expression of IL6 mRNA (PMID 26177832)
- gadolinium chloride inhibits the reaction [[the compound results in increased susceptibility to Methimazole] which results in increased expression of IL6 mRNA] (PMID 26177832)
- the compound promotes the reaction [Asbestos, Crocidolite results in increased expression of JUN mRNA] (PMID 7743507)
- [Carmustine co-treated with the compound] results in decreased expression of KCNA4 protein (PMID 16288907)
- [Carmustine co-treated with the compound] results in decreased expression of KCND2 mRNA (PMID 16288907)
- [Carmustine co-treated with the compound] results in decreased expression of KCND2 protein (PMID 16288907)
- Diclofenac promotes the reaction [the compound results in increased expression of LCN2 mRNA] (PMID 23939143)
- the compound promotes the reaction [Cadmium Chloride results in increased phosphorylation of MAPK1 protein] (PMID 24401988)
- the compound promotes the reaction [chromium hexavalent ion results in increased activity of MAPK1 protein] (PMID 8616849)
- [the compound results in increased susceptibility to Methimazole] which results in increased phosphorylation of MAPK1 protein (PMID 26177832)
- gadolinium chloride inhibits the reaction [[the compound results in increased susceptibility to Methimazole] which results in increased phosphorylation of MAPK1 protein] (PMID 26177832)
- the compound promotes the reaction [Cadmium Chloride results in increased phosphorylation of MAPK3 protein] (PMID 24401988)
- the compound promotes the reaction [chromium hexavalent ion results in increased activity of MAPK3 protein] (PMID 8616849)
- [the compound results in increased susceptibility to Methimazole] which results in increased phosphorylation of MAPK3 protein (PMID 26177832)
- gadolinium chloride inhibits the reaction [[the compound results in increased susceptibility to Methimazole] which results in increased phosphorylation of MAPK3 protein] (PMID 26177832)
- [the compound results in increased susceptibility to Methimazole] which results in increased expression of MPO protein (PMID 26177832)
- the compound promotes the reaction [Cadmium Chloride results in increased expression of MT1A mRNA] (PMID 9152014)
- the compound affects the reaction [SIN3A protein binds to MYC promoter] (PMID 19289167)
- the compound promotes the reaction [STAT3 protein modified form binds to MYC promoter] (PMID 19289167)
- [the compound co-treated with sulforaphane] affects the expression of and affects the localization of NFE2L2 protein (PMID 23876469)
- the compound inhibits the reaction [decamethrin results in increased expression of and affects the localization of NFE2L2 protein] (PMID 23585199)
- the compound inhibits the reaction [decamethrin results in increased expression of NFE2L2 mRNA] (PMID 23585199)
- the compound promotes the reaction [Arsenic Trioxide results in increased expression of and affects the localization of NFE2L2 protein] (PMID 24634002)
- the compound inhibits the reaction [Lipopolysaccharides affects the localization of NFKB1 protein] (PMID 11970852, 12433058)
- the compound inhibits the reaction [Lipopolysaccharides results in increased activity of [NFKB1 protein binds to RELA protein]] (PMID 12433058)
- the compound inhibits the reaction [Lipopolysaccharides results in increased degradation of NFKBIA protein] (PMID 11970852, 12433058)
- the compound inhibits the reaction [Lipopolysaccharides results in increased phosphorylation of NFKBIA protein] (PMID 11970852, 12433058)
- [the compound results in increased susceptibility to Methimazole] which results in increased expression of NLRP3 mRNA (PMID 26177832)
- the compound inhibits the reaction [TNF protein results in increased expression of NOS2 mRNA] (PMID 7532384)
- the compound promotes the reaction [Carmustine inhibits the reaction [TNF protein results in increased expression of NOS2 mRNA]] (PMID 7532384)
- the compound promotes the reaction [Potassium Cyanide results in increased expression of NOS2 protein] (PMID 16933320)
- [Carmustine co-treated with the compound] inhibits the reaction [TNF protein results in increased expression of NOS2 protein] (PMID 7532384)
- Nitrites inhibits the reaction [[TNF protein results in increased activity of NOS2 protein] which results in increased chemical synthesis of the compound] (PMID 7532384)
- [the compound co-treated with Endosulfan] results in increased expression of NQO1 mRNA (PMID 22146149)
- [the compound co-treated with sulforaphane] results in increased expression of NQO1 protein (PMID 23876469)
- the compound promotes the reaction [Methylcholanthrene results in increased activity of NQO1 protein] (PMID 16906435)
- Methylcholanthrene promotes the reaction [the compound results in increased activity of NQO1 protein] (PMID 16906435)
- SB 203580 inhibits the reaction [the compound results in increased expression of PCK1 mRNA] (PMID 16960379)
- the compound inhibits the reaction [Acetylcysteine results in increased expression of PPARG mRNA] (PMID 17602960)
- the compound inhibits the reaction [Acetylcysteine results in increased expression of PPARG protein] (PMID 17602960)
- the compound inhibits the reaction [Curcumin results in increased expression of PPARG mRNA] (PMID 17602960)
- the compound inhibits the reaction [Curcumin results in increased expression of PPARG protein] (PMID 17602960)
- the compound results in increased expression of and results in increased activity of PRKCD protein (PMID 11118818)
- Cycloheximide inhibits the reaction [the compound results in increased expression of PRKCD protein] (PMID 11118818)
- the compound results in increased expression of and results in increased activity of PRKCE protein (PMID 11118818)
- Cycloheximide inhibits the reaction [the compound results in increased expression of PRKCE protein] (PMID 11118818)
- the compound inhibits the reaction [Lipopolysaccharides affects the localization of REL protein] (PMID 11970852, 12433058)
- the compound inhibits the reaction [Lipopolysaccharides affects the localization of RELA protein] (PMID 11970852, 12433058)
- the compound inhibits the reaction [Lipopolysaccharides affects the localization of RELB protein] (PMID 11970852, 12433058)
- [the compound results in increased susceptibility to Methimazole] which results in increased expression of S100A8 mRNA (PMID 26177832)
- gadolinium chloride inhibits the reaction [[the compound results in increased susceptibility to Methimazole] which results in increased expression of S100A8 mRNA] (PMID 26177832)
- [the compound results in increased susceptibility to Methimazole] which results in increased expression of S100A9 mRNA (PMID 26177832)
- gadolinium chloride inhibits the reaction [[the compound results in increased susceptibility to Methimazole] which results in increased expression of S100A9 mRNA] (PMID 26177832)
- the compound inhibits the reaction [2,3,4,5-Tetrahydro-7,8-dihydroxy-1-phenyl-1H-3-benzazepine results in decreased activity of SLC9A3 protein] (PMID 23876469)
- the compound inhibits the reaction [Acetylcysteine results in decreased expression of TGFBR1 mRNA] (PMID 17602960)
- the compound inhibits the reaction [Acetylcysteine results in decreased expression of TGFBR1 protein] (PMID 17602960)
- the compound inhibits the reaction [Curcumin results in decreased expression of TGFBR1 mRNA] (PMID 17602960)
- the compound inhibits the reaction [Curcumin results in decreased expression of TGFBR1 protein] (PMID 17602960)

Compound: Buthionine Sulfoximine (MeSH D019328)
